MNXR187239: aerobic carbon monoxide dehydrogenase

Reaction: CO2 (MNXM13) + an electron-transfer quinol (MNXM162252) + H(+) (MNXM1) = an electron-transfer quinone (MNXM2824) + carbon monoxide(1+) (MNXM726638) + H2O (WATER)
Mass and charge balanced.
EC numbers: 1.2.5.3 (aerobic carbon monoxide dehydrogenase)

The same reaction in each source database:
- ModelSEED rxn47055: H2O + CO + ETR-Quinones = CO2 + H+ + ETR-Quinols
